MNXR148444: (R)-2-methylmalate hydro-lyase (2-methylmaleate-forming)

Reaction: (3R)-citramalate = 2-methylmaleate + H2O
Mass and charge balanced.
EC numbers: 4.2.1.35 ((R)-2-methylmalate dehydratase)

The same reaction in each source database:
- KEGG R03896 ((R)-2-methylmalate hydro-lyase (2-methylmaleate-forming)): (R)-2-Methylmalate <=> 2-Methylmaleate + H2O
- MetaCyc R-2-METHYLMALATE-DEHYDRATASE-RXN: (R)-citramalate <=> citraconate + H2O
- Rhea 22332: (3R)-citramalate = 2-methylmaleate + H2O
- SABIO-RK 3641: D-Citramalate = H2O + 2-Methylmaleate
- ModelSEED rxn02749 ((R)-2-Methylmalate hydro-lyase; (-)-citramalate hydro-lyase; (R)-2-Methylmalate hydro-lyase (2-methylmaleate-forming); (R)-2-methylmalate dehydratase; (R)-2-methylmalate hydro-lyase; (R)-2-methylmalate hydro-lyase (2-methylmaleate-forming); R03896; citraconase; citraconate hydratase; citramalate hydro-lyase): D-Citramalate = H2O + Citraconate
- ModelSEED rxn32196 ((R)-2-Methylmalate hydro-lyase; (-)-citramalate hydro-lyase; (R)-2-Methylmalate hydro-lyase (2-methylmaleate-forming); (R)-2-methylmalate dehydratase; (R)-2-methylmalate hydro-lyase; (R)-2-methylmalate hydro-lyase (2-methylmaleate-forming); citraconase; citraconate hydratase; citramalate hydro-lyase; rxn782_p): D-Citramalate = H2O + Citraconate
